Ortholog: adenomatosis polyposis coli protein
KEGG ortholog K02085
Symbol: APC

Pathways
  Wnt signaling pathway (map04310)
  Hippo signaling pathway (map04390)
  Cadherin signaling (map04519)
  Signaling pathways regulating pluripotency of stem cells (map04550)
  Regulation of actin cytoskeleton (map04810)
  Cushing syndrome (map04934)
  Alzheimer disease (map05010)
  Pathways of neurodegeneration - multiple diseases (map05022)
  Human papillomavirus infection (map05165)
  Pathways in cancer (map05200)
  MicroRNAs in cancer (map05206)
  Colorectal cancer (map05210)
  Endometrial cancer (map05213)
  Basal cell carcinoma (map05217)
  Breast cancer (map05224)
  Hepatocellular carcinoma (map05225)
  Gastric cancer (map05226)

Diseases
  Esophageal cancer (H00017)
  Gastric cancer (H00018)
  Colorectal cancer (H00020)
  Cancer of the anal canal (H00044)
  Gallbladder cancer (H00047)
  Hepatocellular carcinoma (H00048)
  Sotos syndrome (H00718)
  Autosomal recessive intellectual developmental disorder (H00768)
  Familial adenomatous polyposis (H01025)
  Medulloblastoma (H01667)
  Complex cortical dysplasia with other brain malformations (H01881)
  Bilateral macronodular adrenal hyperplasia (H02049)
  Hepatoblastoma (H02302)
  Gastric adenocarcinoma and proximal polyposis of the stomach (H03037)

Functional classification
  KEGG Orthology (KO) > Brite Hierarchies > Protein families: metabolism > Protein phosphatases and associated proteins
  KEGG Orthology (KO) > Brite Hierarchies > Protein families: genetic information processing > Chromosome and associated proteins
  KEGG Orthology (KO) > Brite Hierarchies > Protein families: signaling and cellular processes > Cytoskeleton proteins
  Protein phosphatases and associated proteins > Protein serine/threonine phosphatases > Phosphoprotein phosphatases (PPPs) > Protein phosphatase-1 > PP1-interacting proteins (PIPs)
  Chromosome and associated proteins > Eukaryotic type > Centrosome formation proteins > Other centrosome associated proteins
  Cytoskeleton proteins > Eukaryotic cytoskeleton proteins > Microtubules > Tubulin-binding proteins > EB / APC

Genes in model organisms
  Homo sapiens (human): APC2, APC
  Mus musculus (house mouse): Apc, Apc2
  Drosophila melanogaster (fruit fly): Apc, Apc2
  Rattus norvegicus (rat): Apc, Apc2
  Danio rerio (zebrafish): apc, apc2

References
  Kaplan KB et al. A role for the Adenomatous Polyposis Coli protein in chromosome segregation. Nat Cell Biol 3:429-32 (2001) doi:10.1038/35070123
  van Es JH et al. Identification of APC2, a homologue of the adenomatous polyposis coli tumour suppressor. Curr Biol 9:105-8 (1999) doi:10.1016/S0960-9822(99)80024-4
  Joslyn G et al. Identification of deletion mutations and three new genes at the familial polyposis locus. Cell 66:601-13 (1991) PMID:1678319
